# Moexipril hydrochloride and hydrochlorothiazide
KEGG drug D10281
Also called: Uniretic (TN)

## Properties
* Component: Hydrochlorothiazide, Moexipril hydrochloride

## Efficacy
* Antihypertensive

## Diseases
* Hypertension

## Interactions
* Drug interaction

## Class
* Cardiovascular agent
* DG01925  Renin-angiotensin system inhibitor
* DG03231  Antihypertensive

## Classification
* Anatomical Therapeutic Chemical (ATC) classification > C CARDIOVASCULAR SYSTEM > C09 AGENTS ACTING ON THE RENIN-ANGIOTENSIN SYSTEM > C09B ACE INHIBITORS, COMBINATIONS > C09BA ACE inhibitors and diuretics > C09BA13 Moexipril and diuretics
* USP drug classification > Cardiovascular Agents > Cardiovascular Agents, Combinations > Hydrochlorothiazide/ Moexipril Hydrochloride
* Drug groups > Cardiovascular agent > DG01925  Renin-angiotensin system inhibitor
* Drug groups > Cardiovascular agent > DG03231  Antihypertensive

## Comment
* ATC code: C09BA13

## Cross-references
* PubChem: 163312312
